Caption: Joint pathway analysis of DEGs and DEMs in non-bagging vs. bagging Fuji apple peels: Starch and sucrose metabolism pathway. The gene expression levels of differentially expressed genes (DEGs) are represented by rectangles, and adjacent heatmaps (red to green scales) show the expression values of the samples. Differentially expressed metabolites (DEMs) are represented by solid circles, with yellow indicating upregulation and blue indicating downregulation. The color scale represents the level of expression (log2 (FoldChange))
Paper: Integrated Metabolomic and Transcriptomic Analysis Reveals the Roles of Cutin, Suberin, and Flavonoid Metabolism in Apple Peel Deterioration Under Non-Bagging Cultivation. Guiping Wang, et al. Plants (Basel). 2025 Nov;14(21). PMC12608986, F9
Pathway figure: Joint pathway analysis of DEGs and DEMs in non-bagging vs
